Metobromuron: biotransformation pathway (enviPath, EAWAG-SOIL)

The route and rate of degradation of metobromuron under aerobic conditions was investigated in two acceptable laboratory studies using [phenyl-U-14C]-metobromuron. Results are available for five soils at 20 or 25°C. Only minor degradation products were formed in aerobic conditions. They all remained below 5% AR at all sampling times. Four of the degradation products were identified as desmethoxy-metobromuron (=R2, max. 3.0% AR), desmethyl-metobromuron (=R1, max. 1.2% AR), 4-bromophenylurea (=R3; max. 1.8 % AR) and 4-bromoaniline (=R4, max. 1.7% AR). Mineralisation to CO2 occurred up to 27.3 % AR (day 168, study end). High amounts of non-extracted residues were formed in all five soils. These accounted up to 74.1% AR (day 118, study end) and were mostly associated with humins and humic acids. Because the extraction method was adequate, these non-extracted residues are not considered to be bioavailable. Therefore they are not taken into account for soil risk assessment. The degradation of metobromuron under laboratory aerobic conditions followed single first-order kinetics with DT50 values ranging from 24.6 to 49.7 days. The corresponding DT90 values ranged from 81.3 to 165.1 days. The normalised (20°C, pF2) geometric mean DT50 value is 34.3 days.